EC 4.2.2.7: heparin lyase

Reaction catalysed:
- Eliminative cleavage of polysaccharides containing (1->4)-linked D-glucuronate or L-iduronate residues and (1->4)-alpha-linked 2-sulfoamino-2-deoxy-6-sulfo-D-glucose residues to give oligosaccharides with terminal 4-deoxy-alpha-D-gluc-4-enuronosyl groups at their non-reducing ends
Other names: heparinase; heparin eliminase
Class: Lyases (EC 4.-.-.-) > Carbon-oxygen lyases (EC 4.2.-.-) > Acting on polysaccharides (EC 4.2.2.-)

Swiss-Prot proteins (3 in 3 organisms):
- Bacteroides stercoris: P83054
- Pedobacter heparinus (Flavobacterium heparinum): Q05819
- Pedobacter heparinus (strain ATCC 13125 / DSM 2366 / CIP 104194 / JCM 7457 / NBRC 12017 / NCIMB 9290 / NRRL B-14731 / HIM 762-3): hepB (C6XZB6)
